MNXR163387: (E)-2-methylbutanal oxime,[reduced NADPH---hemoprotein reductase]:oxygen oxidoreductase

Reaction: (2R)-2-hydroxy-2-methylbutanenitrile + [Oxidized NADPH---hemoprotein reductase] + 2 H2O = [Reduced NADPH---hemoprotein reductase] + (1E,2S)-2-methylbutanal oxime + O2
Not balanced or not checked.
Compounds:
- (2R)-2-hydroxy-2-methylbutanenitrile (MNXM726885; chebi:60908), C5H9NO, charge 0, SMILES CC[C@@](C)(O)C#N
- [Oxidized NADPH---hemoprotein reductase] (MNXM729103; keggC:C03161)
- H2O (WATER; mnx:WATER), H2O, charge 0, SMILES [H]O[H]
- [Reduced NADPH---hemoprotein reductase] (MNXM728239; keggC:C03024)
- (1E,2S)-2-methylbutanal oxime (MNXM730034; chebi:134628), C5H11NO, charge 0, SMILES CC[C@H](C)/C=N/O
- O2 (MNXM735438; chebi:15379), O2, charge 0, SMILES O=O
EC numbers: 1.14.14.41 ((E)-2-methylbutanal oxime monooxygenase)

The same reaction in each source database:
- KEGG R11597 ((E)-2-methylbutanal oxime,[reduced NADPH---hemoprotein reductase]:oxygen oxidoreductase): (E)-2-Methylbutanal oxime + [Reduced NADPH---hemoprotein reductase] + Oxygen <=> (2R)-2-Hydroxy-2-methylbutanenitrile + [Oxidized NADPH---hemoprotein reductase] + 2 H2O
